MNXR134725: R06704

Reaction: Tetracenomycin C = tetracenomycin A2
Not balanced or not checked.
Compounds:
- Tetracenomycin C (MNXM1367248; seedM:cpd04173), C23H20O11, charge 0, SMILES COC(=O)C1=C(OC)C=C2C=C3C(=O)[C@@]4(O)C(=O)C(OC)CC(=O)[C@@]4(O)C(=O)C3=C(O)C2=C1C
- tetracenomycin A2 (MNXM5942; chebi:32197), C23H18O8, charge 0, SMILES COC(=O)C1=C(OC)C=C2C=C3C(=O)C4=C(C(=O)C3=C(O)C2=C1C)C(O)=CC(OC)=C4
EC numbers: 1.-.-.-

The same reaction in each source database:
- ModelSEED rxn04536 (R06704): Tetracenomycin A2 = Tetracenomycin C
